EC 4.6.1.2, guanylate cyclase (SABIO-RK enzyme)
Other names: GTP diphosphate-lyase (cyclizing; 3',5'-cyclic-GMP-forming); guanylyl cyclase; guanyl cyclase; GTP diphosphate-lyase (cyclizing)
Class: Lyases > Phosphorus-oxygen lyases > Phosphorus-oxygen lyases

Reactions measured:
- GTP <-> Diphosphate + 3',5'-Cyclic GMP
- GTP-gamma-S <-> 3',5'-Cyclic GMP + Thiopyrophosphate